MNXR206218: reaction in the MetaNetX namespace

Reaction: 2-Oleoylglycerophosphocholine (MNXM1560698) + R total 2 position (MNXM1563867) = Phosphatidylcholine (MNXM1564056) + H2O (WATER)
Not balanced or not checked.
Compounds:
- 2-Oleoylglycerophosphocholine (MNXM1560698; vmhM:pchol2ole_hs), C26H53NO7P, charge 1, SMILES CCCCCCCCC=CCCCCCCCC(=O)OC(CO)COP(=O)(O)OCC[N+](C)(C)C
- R total 2 position (MNXM1563867; vmhM:Rtotal2), CO2*, charge -1, SMILES [*]C(=O)[O-]
- Phosphatidylcholine (MNXM1564056; vmhM:pchol_hs), C10H18NO8P*2, charge 0, SMILES [*]C(=O)OCC(COP(=O)([O-])OCC[N+](C)(C)C)OC([*])=O
- H2O (WATER; mnx:WATER), H2O, charge 0, SMILES [H]O[H]

The same reaction in each source database:
- VMH PCHOL2OLE_HSPLA2: Water + Phosphatidylcholine => h + R total 2 position + 2-Oleoylglycerophosphocholine
